A KEGG ortholog group

## Reactions catalysed
- O-Phospho-L-homoserine + L-Cysteine <=> L-Cystathionine + Orthophosphate (R13363)

## Pathways
- Cysteine and methionine metabolism (map00270)
- Metabolic pathways (map01100)
- Biosynthesis of secondary metabolites (map01110)

## Modules
- Methionine biosynthesis, aspartate => homoserine => methionine (M00017)

## Functional classification
- Enzymes > 2. Transferases > 2.5  Transferring alkyl or aryl groups, other than methyl groups > 2.5.1  Transferring alkyl or aryl groups, other than methyl groups (only sub-subclass identified to date) > 2.5.1.160  this ortholog

Name of this ortholog: plant cystathionine gamma-synthase
KEGG ortholog K27857
Symbol: CGS1
EC: 2.5.1.160

## Genes in model organisms
- Arabidopsis thaliana (thale cress): AT1G33320, MTO1
- Oryza sativa japonica (Japanese rice): 107276273, 4332956, 4348560, 4348561

## References
- Ravanel S et al. Cystathionine gamma-synthase from Arabidopsis thaliana: purification and biochemical characterization of the recombinant enzyme overexpressed in Escherichia coli. Biochem J 331 ( Pt 2):639-48 (1998) PMID:9531508
- Steegborn C et al. The crystal structure of cystathionine gamma-synthase from Nicotiana tabacum reveals its substrate and reaction specificity. J Mol Biol 290:983-96 (1999) PMID:10438597
